Regulon: PhoB regulon
Species: Thermotoga maritima MSB8
Database: RegPrecise 3
Biological process: Phosphate metabolism
Effector: Inorganic phosphate
Regulator family: OmpR
Regulator locus tag: TM1259
Regulog: PhoB - Thermotogales
Regulator type: Transcription factor
Regulation mode: activator
Size: 7 genes in 1 operons
Method: comparative genomics reconstruction; positions are relative to the first gene's start codon

Regulated operons:
- pstS-pstC-pstA-pstB-phoU-phoB-phoR. Site: CTTAACA-(3)-CTTAACA at -89 (score 7.7). Genes: pstS (TM1264): Phosphate ABC transport system, substrate-binding protein; pstC (TM1263): Phosphate ABC transport system, permease protein 1; pstA (TM1262): Phosphate ABC transport system, permease protein 2; pstB (TM1261): Phosphate ABC transport system, ATP-binding protein; phoU (TM1260): Regulator of phosphate transport; phoB (TM1259): Phosphate starvation responsive two-component system, responsive regulator; phoR (TM1258): Phosphate starvation responsive two-component system, sensor kinase.
